autoinducer AI-2 degradation

Organism: Escherichia coli K-12 MG1655
Source: EcoCyc 27.1

Identifier: PWY0-1569
Synonyms: (S)-4,5-dihydroxypentane-2,3-dione degradation; autoinducer 2 degradation; AI-2 degradation
Pathway class: Secondary Metabolites Degradation
Evidence: experimental
References: PMID 25225400

Summary:
Cell-to-cell communication in bacteria is accomplished through the exchange of extracellular signaling molecules called autoinducers. This process, termed quorum sensing, allows bacterial populations to coordinate gene expression as a function of cell density. Many processes benefit from community cooperation, including bioluminescence, virulence factor expression, antibiotic production and biofilm development.

One of the paradigms of quorum sensing is that the signaling molecule accumulates in the extracellular medium. However, some bacteria, including Escherichia coli, can take up and degrade the autoinducer AI-2. The role of this process in the context of its natural multi-organism habitat is not fully understood yet.

About This Pathway

The AI-2 degradation pathway has been elucidated in E. coli. The expression of transmembrane transporter proteins and degradation enzymes is regulated by the presence of AI-2. After uptake, AI-2 kinase phosphorylates AI-2 to 5-phospho-AI-2. This product then undergoes isomerization to P-HPD, followed by transfer of an acetyl group to coenzyme A and release of dihydroxyacetone phosphate.

Notably, both end products are intermediates in central carbon metabolism. In fact, E. coli can utilize AI-2 as the sole source of carbon and energy, although very poorly compared to carbon sources such as glucose and ribose. This may be due to an imbalance in the CoA/acetyl-CoA ratio that is created by the final reaction of the pathway [PMID 25225400].

Review: [PMID 22712853]

Steps:
1. autoinducer 2 + ATP => H+ + (2S)-2-hydroxy-3,4-diketopentyl phosphate + ADP (EC 2.7.1.189; RXN0-5461)
   enzyme: autoinducer-2 kinase, encoded by lsrK (b1511); inhibited by PTSH-MONOMER (mixed); Km autoinducer 2 58 µM; kcat autoinducer 2 17 /s; evidence: computational, experimental, PMID 15601708, 20025244, 29868643
2. (2S)-2-hydroxy-3,4-diketopentyl phosphate => 3-hydroxy-5-phosphonooxypentane-2,4-dione (EC 5.3.1.32; RXN-15216)
   enzyme: (4S)-4-hydroxy-5-phosphonooxypentane-2,3-dione isomerase, encoded by lsrG (b1518); evidence: experimental, PMID 21454635
3. 3-hydroxy-5-phosphonooxypentane-2,4-dione + coenzyme A => glycerone phosphate + acetyl-CoA (EC 2.3.1.245; RXN-15943)
   enzyme: 3-hydroxy-2,4-pentadione 5-phosphate thiolase, encoded by lsrF (b1517); kcat coenzyme A 127.6 /s, 3-hydroxy-5-phosphonooxypentane-2,4-dione 127.4 /s; evidence: experimental, PMID 25225400

Genes (3): lsrK, lsrG, lsrF
